A drug

Properties
  Formula: C14H22N2O2. C4H6O6
  Exact mass: 400.1846
  Mol weight: 400.42

Efficacy
  Dementia therapeutic agent, Acetylcholinesterase inhibitor

Diseases
  Alzheimer's disease

Targets
  ACHE
  BCHE

Pathways of the targets
  Glycerophospholipid metabolism (hsa00564)
  Cholinergic synapse (hsa04725)

Class
  Neuropsychiatric agent
  DG01595  Cholinesterase inhibitor
  DG01593  Acetylcholinesterase inhibitor
  DG01594  Butyrylcholinesterase inhibitor
  DG01968  Antidementia agent

Name of this drug: Rivastigmine tartrate
KEGG drug D02558
Also called: Rivastigmine hydrogen tartrate; Exelon (TN); Nimvastid (TN)

Classification
  Anatomical Therapeutic Chemical (ATC) classification > N NERVOUS SYSTEM > N06 PSYCHOANALEPTICS > N06D ANTI-DEMENTIA DRUGS > N06DA Anticholinesterases > N06DA03 Rivastigmine
  USP drug classification > Antidementia Agents > Cholinesterase Inhibitors > Rivastigmine
  Drug groups > Neuropsychiatric agent > DG01595  Cholinesterase inhibitor > DG01593  Acetylcholinesterase inhibitor > DG00984  Rivastigmine
  Drug groups > Neuropsychiatric agent > DG01595  Cholinesterase inhibitor > DG01594  Butyrylcholinesterase inhibitor > DG00984  Rivastigmine
  Drug groups > Neuropsychiatric agent > DG01968  Antidementia agent > DG00984  Rivastigmine
  Target-based classification of drugs > Enzymes > Hydrolases (EC3) > Carboxylic-ester hydrolases > ACHE
  Target-based classification of drugs > Enzymes > Hydrolases (EC3) > Carboxylic-ester hydrolases > BCHE
  New drug approvals in the USA [br08319.html] > New molecular entities and new therapeutic biological products
  New drug approvals in Europe [br08329.html] > European public assessment reports (EPAR) authorised medicine
  New drug approvals in the USA, Europe and Japan [br08328.html] > Approval dates by FDA, EMA and PMDA

Comment
  Physostigmine derivative
  Treatment of Alzheimer's disease
  ATC code: N06DA03
  Chemical structure group: DG00984
  Product (DG00984): D03822<JP/US> D02558<US>

Cross-references
  CAS: 129101-54-8
  PubChem: 17396729
  ChEBI: 64358
  LigandBox: D02558
  J-GLOBAL: J391.508E
